3,5-dichlorobiphenyl
Homo sapiens, Comparative Toxicogenomics Database, MeSH C029904

3,5-dichlorobiphenyl metabolite binds to protein:
- SULT2A1 (PMID 24508592)

Interactions in context:
- 3,5-dichlorobiphenyl inhibits the reaction [Metribolone results in increased activity of AR protein] (PMID 18324785)
- 3,5-dichlorobiphenyl metabolite inhibits the reaction [Thyroxine binds to SERPINA7 protein] (PMID 16478101)
- 3,5-dichlorobiphenyl metabolite inhibits the reaction [SULT2A1 protein results in increased sulfation of Dehydroepiandrosterone] (PMID 24508592)
- 3,5-dichlorobiphenyl metabolite inhibits the reaction [Thyroxine binds to TTR protein] (PMID 16478101)
